# tagatose kinase
EC 2.7.1.101
Class: Transferases > Transferring phosphorus-containing groups > Phosphotransferases with an alcohol group as acceptor
Systematic name: ATP:D-tagatose 6-phosphotransferase
Also called: AtuFK

Reaction
ATP + D-tagatose = ADP + D-tagatose 6-phosphate

Reactions in KEGG
ATP + D-Tagatose <=> ADP + D-Tagatose 6-phosphate (R02927)

Substrates
ATP; D-tagatose

Products
ADP; D-tagatose 6-phosphate

Pathways
Galactose metabolism (map00052)
Metabolic pathways (map01100)

Comment
The enzyme from Agrobacterium fabrum C58 is part of D-altritol and galactitol degradation pathways.

Orthologs
tagatose kinase (fk, K21621)

History
EC 2.7.1.101 created 1983

References
Szumioo T. A novel enzyme, tagatose kinase, from Mycobacterium butyricum. Biochim Biophys Acta 660:366-70 (1981) PMID:6269638
Wichelecki DJ et al. ATP-binding Cassette (ABC) Transport System Solute-binding Protein-guided Identification of Novel d-Altritol and Galactitol Catabolic Pathways in Agrobacterium tumefaciens C58. J Biol Chem 290:28963-76 (2015) PMID:26472925
